MNXR152085: 3-hydroxybutan-2-one:D-ribose-5-phosphate aldehydetransferase

Reaction: acetoin (MNXM1092472) + alpha-D-ribofuranose 5-phosphate (MNXM1363910) = 2 H(+) (MNXM1) + 1-deoxy-D-altro-heptulose 7-phosphate (MNXM4231) + acetaldehyde (MNXM75)
Mass and charge balanced.
Compounds:
- acetoin (MNXM1092472; chebi:15688), C4H8O2, charge 0, SMILES CC(=O)C(C)O
- alpha-D-ribofuranose 5-phosphate (MNXM1363910; chebi:18189), C5H11O8P, charge 0, SMILES O=P(O)(O)OC[C@H]1O[C@H](O)[C@H](O)[C@@H]1O
- H(+) (MNXM1; mnx:PROTON), H, charge 1, SMILES [H+]
- 1-deoxy-D-altro-heptulose 7-phosphate (MNXM4231; chebi:57764), C7H13O9P, charge -2, SMILES CC(=O)[C@@H](O)[C@H](O)[C@H](O)[C@H](O)COP(=O)([O-])[O-]
- acetaldehyde (MNXM75; chebi:15343), C2H4O, charge 0, SMILES CC=O
EC numbers: 2.2.1.4 (acetoin--ribose-5-phosphate transaldolase)

The same reaction in each source database:
- KEGG R02345 (3-hydroxybutan-2-one:D-ribose-5-phosphate aldehydetransferase): Acetoin + D-Ribose 5-phosphate <=> Acetaldehyde + 1-Deoxy-D-altro-heptulose 7-phosphate
